MNXR186308: reaction in the MetaNetX namespace

Reaction: beta-amyrin (MNXM1077) + Reduced flavin (MNXM728242) + O2 (MNXM735438) = 11alpha-hydroxy-beta-amyrin (MNXM1371462) + Flavin (MNXM729101) + H2O (WATER)
Not balanced or not checked.
Compounds:
- beta-amyrin (MNXM1077; chebi:10352), C30H50O, charge 0, SMILES CC1(C)CC[C@]2(C)CC[C@]3(C)C(=CC[C@@H]4[C@@]5(C)CC[C@H](O)C(C)(C)[C@@H]5CC[C@]43C)[C@@H]2C1
- Reduced flavin (MNXM728242; seedM:cpd21035), C12H11N4O2*, charge 0, SMILES [*]N1C2=CC(C)=C(C)C=C2NC2C(=O)NC(=O)N=C21
- O2 (MNXM735438; chebi:15379), O2, charge 0, SMILES O=O
- 11alpha-hydroxy-beta-amyrin (MNXM1371462; chebi:63177), C30H50O2, charge 0, SMILES CC1(C)CC[C@]2(C)CC[C@]3(C)C(=C[C@@H](O)[C@@H]4[C@@]5(C)CC[C@H](O)C(C)(C)[C@@H]5CC[C@]43C)[C@@H]2C1
- Flavin (MNXM729101; seedM:cpd11630), C12H9N4O2*, charge 0, SMILES [*]N1C2=CC(C)=C(C)C=C2N=C2C(=O)NC(=O)N=C21
- H2O (WATER; mnx:WATER), H2O, charge 0, SMILES [H]O[H]

The same reaction in each source database:
- ModelSEED rxn45450: O2 + beta-Amyrin + Reduced flavin = H2O + H+ + Flavin + 11alpha-Hydroxy-beta-amyrin
